Neuroblastoma is a spectrum of diseases with a wide range of clinical behaviors
Neuroblastoma: Molecular Pathogenesis and Therapy. Chrystal U Louis, et al. Annu Rev Med. ;66:49-63. PMC4418018, F2

Neuroblastoma is a spectrum of diseases with a wide range of clinical behaviors. Disruption of the normal maturation progression with different genetic drivers at different times leads to heterogeneity of tumor initiating cells. Interaction between different epigenetic and genetic factors complicates the task of defining a primary oncogenic driver or pathway for this disease. This results in a wide range of pathologies with highly variable responses to treatment.

Text mining of the figure suggests these Homo sapiens genes: SS18L1, TUBE1, MYCN, ALK, FUT3, SMARCA1, ITK, SLC22A3
